Relations of Homo sapiens MIR6500 in Comparative Toxicogenomics Database, through Pathway Commons

MIR6500 is affected by ochratoxin A [PMID 30428381].